Text mining of the figure suggests these Homo sapiens genes: CD40, ECSIT, TRAF6, MMP9, CTNNB1, LRP5

Caption: TRAF6 regulates tumor related to signaling transduction pathways. TRAF6 affects multiple Pathways involved in cancer after receiving upstream signals including TGF-β, IL1/TLR and CD40. TRAF6 promotes PI3K-AKT signaling and leads to an increase in AKT ubiquitination and phosphorylation. By interacts with ECSIT, TRAF6 increase ROS levels and thereby indirectly enhances NF-κB activation. TRAF6 also induces JNK and p38 activation in a TAK1-dependent manner, leading to activation of the AP-1 family members c-jun and c-fos. As a key transfer adaptor protein that transduces the Wnt3a/β-Catenin pathway, TRAF6 upregulates mRNA expression of β-Catenin and subsequently activates Wnt target genes such as c-Myc and LRP5. TRAF6 promotes the expression of SLUG, which contributes to EMT. Besides, TRAF6 up regulate MMP9 and HIF-1α. In addition, TRAF6 also regulates YAP signaling
Paper: The relationship between TRAF6 and tumors. Jiaoduan Li, et al. Cancer Cell Int. 2020;20:429. PMC7469280, F3
Pathway figure: TRAF6 regulates tumor related to signaling transduction pathways
